RHEA:50976: prostaglandin D2(out) = prostaglandin D2(in)

Participants:
- prostaglandin D2 [prostaglandin D2(1−)] (outside): CHEBI:57406; formula C20H31O5, charge -1; SMILES CCCCC[C@H](O)/C=C/[C@H]1C(=O)C[C@H](O)[C@@H]1C/C=C\CCCC(=O)[O-]
- prostaglandin D2 [prostaglandin D2(1−)] (inside): CHEBI:57406; formula C20H31O5, charge -1; SMILES CCCCC[C@H](O)/C=C/[C@H]1C(=O)C[C@H](O)[C@@H]1C/C=C\CCCC(=O)[O-]
Reaction SMILES (left to right): CCCCC[C@H](O)/C=C/[C@H]1C(=O)C[C@H](O)[C@@H]1C/C=C\CCCC(=O)[O-]>>CCCCC[C@H](O)/C=C/[C@H]1C(=O)C[C@H](O)[C@@H]1C/C=C\CCCC(=O)[O-]
Status: approved, transport across a membrane, chemically balanced.
Cross-references: Reactome R-HSA-879528.3

Enzymes curated in Swiss-Prot (3 proteins, 3 organisms):
- Homo sapiens (Human): SLCO2B1, Solute carrier organic anion transporter family member 2B1 (O94956; by similarity)
- Mus musculus (Mouse): Slco2b1, Solute carrier organic anion transporter family member 2B1 (Q8BXB6; by similarity)
- Rattus norvegicus (Rat): Slco2b1, Solute carrier organic anion transporter family member 2B1 (Q9JHI3; curator inference; PMID:10973807)

Literature: PMID:8787677
